Organism: Escherichia coli K-12 MG1655
EC: 3.1.-.-
General function: translation
Specific function: Single strand-specific metallo-endoribonuclease involved in late-stage 70S ribosome quality control and in maturation of the 3' terminus of the 16S rRNA. Acts together with the RNase R to eliminate defective 70S ribosomes, but not properly matured 70S ribosomes or individual subunits, by a process mediated specifically by the 30S ribosomal subunit. Involved in the processing of 16S, 23S and 5S rRNAs, with a particularly strong effect on maturation at both the 5'-and 3'-ends of 16S rRNA as well as maturation of the 5'-end of 23S and 5S rRNAs.

## Gene Ontology
Function: cytoplasm; endonucleolytic cleavage involved in rRNA processing; endoribonuclease activity, producing 3'-phosphomonoesters; maturation of SSU-rRNA; metalloendopeptidase activity; nickel cation binding; response to heat; ribosomal small subunit biogenesis; ribosome biogenesis; rRNA processing; transcription antitermination; translation; zinc ion binding

Protein: Endoribonuclease YbeY (ybeY, b0659, UniProt P0A898)